Isopentenyl diphosphate biosynthesis via DXP pathway in Chlorobium phaeobacteroides (strain DSM 266 / SMG 266 / 2430)

Class: Isoprenoid biosynthesis

Sub-pathway: isopentenyl diphosphate from 1-deoxy-D-xylulose 5-phosphate
Step 1 of 6: 1-deoxy-D-xylulose 5-phosphate reductoisomerase, gene dxr (Cpha266_2680), UniProt A1BJT7, EC 1.1.1.267
  1-deoxy-D-xylulose 5-phosphate + NADPH + H(+) => 2-C-methyl-D-erythritol 4-phosphate + NADP(+) [RHEA:13717]
  Cofactors: Mg(2+), Mn(2+)
  Evidence for the pathway: by sequence model
Step 3 of 6: 4-diphosphocytidyl-2-C-methyl-D-erythritol kinase, gene ispE (Cpha266_1884), UniProt A1BHM3, EC 2.7.1.148
  4-CDP-2-C-methyl-D-erythritol + ATP = 4-CDP-2-C-methyl-D-erythritol 2-phosphate + ADP + H(+) [RHEA:18437]
  Evidence for the pathway: by sequence model
Step 4 of 6: 2-C-methyl-D-erythritol 2,4-cyclodiphosphate synthase, gene ispF (Cpha266_0591), UniProt A1BE20, EC 4.6.1.12
  4-CDP-2-C-methyl-D-erythritol 2-phosphate = 2-C-methyl-D-erythritol 2,4-cyclic diphosphate + CMP [RHEA:23864]
  Cofactors: a divalent metal cation
  Function: Involved in the biosynthesis of isopentenyl diphosphate (IPP) and dimethylallyl diphosphate (DMAPP), two major building blocks of isoprenoid compounds. Catalyzes the conversion of 4-diphosphocytidyl-2-C-methyl-D-erythritol 2-phosphate (CDP-ME2P) to 2-C-methyl-D-erythritol 2,4-cyclodiphosphate (ME-CPP) with a corresponding release of cytidine 5-monophosphate (CMP).
  Evidence for the pathway: by sequence model
Step 6 of 6: 4-hydroxy-3-methylbut-2-enyl diphosphate reductase, gene ispH (Cpha266_0414), UniProt A1BDJ5, EC 1.17.7.4
  isopentenyl diphosphate + 2 oxidized [2Fe-2S]-[ferredoxin] + H2O = (2E)-4-hydroxy-3-methylbut-2-enyl diphosphate + 2 reduced [2Fe-2S]-[ferredoxin] + 2 H(+) [RHEA:24488]
  dimethylallyl diphosphate + 2 oxidized [2Fe-2S]-[ferredoxin] + H2O = (2E)-4-hydroxy-3-methylbut-2-enyl diphosphate + 2 reduced [2Fe-2S]-[ferredoxin] + 2 H(+) [RHEA:24825]
  Cofactors: [4Fe-4S] cluster
  Evidence for the pathway: by sequence model
